Metapathway biotransformation
Bos taurus pathway, WikiPathways WP1006
This pathway was inferred from Homo sapiens pathway WP702 with a 82.0% conversion rate.
Classified as: phase I biotransformation pathway; cellular detoxification pathway

Biotransformation is the chemical modification (or modifications) made by an organism on a chemical compound. If this modification ends in mineral compounds like CO₂, NH4+, or H₂O, the biotransformation is called mineralisation.

How the pathway is wired (the order is not curated; it follows the arrows of the diagram):
1. Xenobiotic substrate -> Substrate-O-R (promoted by Flavin monooxygenase, CYP450)
2. Xenobiotic substrate -> Substrate-SH:Substrate-NH2:Substrate-OH complex (promoted by CYP450)
3. Substrate-O-R -> Substrate=O (promoted by Aldo-keto reductase)
4. Substrate=O -> Substrate-SG (promoted by Glutathione transferase)
5. Substrate-SH:Substrate-NH2:Substrate-OH complex -> Substrate-Aa (promoted by Amino acid acyltransferase)
6. Substrate-SH:Substrate-NH2:Substrate-OH complex -> Substrate-SO3H (promoted by Sulfotransferase)
7. Substrate-SH:Substrate-NH2:Substrate-OH complex -> Substrate-Ac (promoted by N-acetyltransferase)
8. Substrate-SH:Substrate-NH2:Substrate-OH complex -> Substrate-Gl (promoted by Glucuronosyltransferase)
9. Substrate-SH:Substrate-NH2:Substrate-OH complex -> Substrate-CH3 (promoted by Methyltransferase)

Also drawn, without a connecting line: NAA30:2xNAT1:NAT6:NAT14:NAA20:NAT10:NAT9:NAT8L:NAA50:NAT11 (NAA40):NAT8 complex; CYP4B1:CYP39A1:CYP27A1:MGC127055 (CYP2D43):CYP2U1:CYP4F3 (CYP4F47):CYP4X1:CYP2A7 (CYP2A13):CYP4F22:CYP2B6:CYP2C19:CYP24A1:CYP4F12 (CYP4F47):CYP27C1:CYP2A6:CYP46A1:CYP2C9:CYP4V2:CYP11B1 (LOC787628):CYP2C18:CYP4F11 (CYP4F47):CYP1A2:CYP1B1:CYP20A1:CYP2S1:CYP19A1:CYP21A2:CYP26C1:CYP27B1:CYP26B1:CYP2W1:CYP3A7:CYP7A1:CYP4F2 (CYP4F47):CYP2F1:CYP8B1:CYP1A1:CYP11B2 (LOC787628):CYP4Z1:CYP7B1:CYP11A1:CYP2C8:CYP2R1:CYP4F3 (LOC534967):CYP3A4:CYP26A1:CYP2E1:CYP17A1:CYP3A43:CYP3A5:CYP2J2:CYP2A13:CYP51A1 complex; GPX1:GPX2:GPX3:GPX4:GPX5 complex; FMO5:FMO3:FMO1:FMO2:FMO4 complex; GLYAT:BAAT (ACNAT):GLYATL1:GLYATL2 complex; UGT1A5:UGT1A4:UGT1A7:UGT1A10:UGT2B4:UGT1A9:UGT1A1:UGT2B7:UGT2A2:UGT2B15:UGT2B11:UGT2A1:UGT2A3 (UGT2A1):UGT1A6:UGT2B28:UGT2B17:UGT1A8:UGT1A3 complex; TPMT:HNMT:INMT:NNMT:COMT complex; EPHX1:EPHX2 complex; 3xGSTA2:GSTA4:3xGSTT1:MGST2:GSTA1:2xGSTM1:GSTO1:GSTM2:GSTZ1:GSTK1:GSTM5:GSTCD:MGST1:GSTP1:MGST3:GSTO2:GSTM3 complex; AKR7A2 (LOC788425):AKR1C2 (LOC782061):AKR1B1:AKR7A2:AKR1A1:AKR1C3 (LOC782061):AKR1C4 (LOC782061):AKR1C1 (LOC782061):KCNAB1:KCNAB3:KCNAB2:AKR1B10:AKR1D1 complex; NDST4:SULT1C2 (LOC783020):NDST2:NDST3:HS6ST1:HS3ST1:HS3ST3A1:CHST7:CHST1:CHST3:SULT1B1:SULT1C4 (LOC783020):HS3ST2:SULT1E1:SULT2A1 (LOC514658):HS6ST2:CHST11:CHST9:SULT1C3:GAL3ST4:CHST2:GAL3ST1 (LOC101906447):HS3ST5:GAL3ST3:HS2ST1:SULT4A1:HS6ST3:NDST1:CHST13:CHST10:SULT1C2:4xSULT1A1:HS3ST4:HS3ST3B1:SULT2B1:CHST5 (CHST6):CHST14:SULT6B1:HS3ST6:CHST4:CHST6:GAL3ST2:CHST8:CHST12 complex; GSS; GSR

Members (157): GSTA2, CYP4B1, NDST4, GSTA4, LOC788425, NAA30, NAT1, LOC783020, UGT1A5, UGT1A4, CYP39A1, CYP27A1, CYP2D43, NDST2, CYP2U1, FMO5, NDST3, HS6ST1, GSTT1, CYP4F47, LOC782061, CYP4X1, HS3ST1, MGST2, HS3ST3A1, CYP2A13, CYP4F22, GPX1, CHST7, TPMT, GLYAT, HNMT, ACNAT, FMO3, CYP2B6, CYP2C19, CHST1, GSTA1, CYP24A1, CHST3, UGT2B4, SULT1B1, CYP27C1, CYP46A1, CYP2C9, CYP4V2, GSTM1, GPX2, LOC787628, CYP2C18, UGT1A1, CYP1A2, AKR1B1, HS3ST2, NAT14, GPX3, CYP1B1, GLYATL2, GSTO1, CYP20A1, CYP2S1, SULT1E1, CYP19A1, CYP21A2, AKR7A2, CYP26C1, LOC514658, HS6ST2, CYP27B1, CYP26B1, AKR1A1, FMO1, UGT2B7, NAA20, INMT, NNMT, GSTM2, CYP2W1, NAT10, CHST11, CHST9, SULT1C3, GAL3ST4, CYP3A7, UGT2B11, CYP7A1, GSTZ1, CHST2, CYP2F1, LOC101906447, HS3ST5, GSTK1, GAL3ST3, HS2ST1, CYP8B1, CYP1A1, GSR, SULT4A1, HS6ST3, UGT2A1, NDST1, KCNAB1, GSTCD, CHST13, CYP7B1, CYP11A1, CYP2C8, CHST10, SULT1C2, EPHX1, NAT9, NAT8L, SULT1A1, NAA50, HS3ST4, UGT1A6, GPX4, CYP2R1, HS3ST3B1, SULT2B1, GSS, GPX5, LOC534967, EPHX2, CHST6, UGT2B28, CYP3A4, KCNAB3, FMO2, KCNAB2, NAA40, FMO4, CYP26A1, CYP2E1, CHST14, SULT6B1, HS3ST6, CYP17A1, CHST4, MGST1, UGT2B17, AKR1B10, NAT8, CYP3A43, CYP3A5, GSTP1, COMT, UGT1A3, CYP2J2, MGST3, AKR1D1, GSTO2, GSTM3, GAL3ST2, CHST8, CYP51A1, CHST12

Compounds: Substrate-SH, Substrate-NH2, Substrate=O, Substrate-Aa, Substrate-CH3, Substrate-O-R, Substrate-Ac, Substrate-OH, Substrate-Gl, Substrate-SO3H, Substrate-SG, Xenobiotic substrate

Diagram labels: Cytochrome P450; Flavin monooxygenases; N-acetyltransferases; Amino acid acyl transferases; Epoxide hydrolases; Sulfotransferases; Glucuronosyltransferases; Glutathione transferases; Aldo-keto reductases; Glutathione peroxidases; Methyltransferases; Glutathione reductase; Glutathione synthetase; Oxidation; Glutathione conjugation; Electrophiles; Amino acid conjugation; Sulfation; Nucleophiles; Acetylation; Reduction Hydrolysis; Glucuronidation; Methylation